ADP-L-glycero-beta-D-manno-heptose biosynthesis in Burkholderia orbicola (strain AU 1054)

Class: Nucleotide-sugar biosynthesis

Sub-pathway: ADP-L-glycero-beta-D-manno-heptose from D-glycero-beta-D-manno-heptose 7-phosphate
Step 4 of 4: ADP-L-glycero-D-manno-heptose-6-epimerase, gene hldD (Bcen_0574), UniProt Q1BY20, EC 5.1.3.20
  ADP-D-glycero-beta-D-manno-heptose = ADP-L-glycero-beta-D-manno-heptose [RHEA:17577]
  Cofactors: NADP(+)
  Evidence for the pathway: by sequence model
